Organism: Homo sapiens

Ligands in cell-cell communication lists:
1. [this receptor] (Protocadherin beta-3): listed by CellChatDB v2, ConnectomeDB2025; PCDH signalling; cell-cell contact; inferred from the human pair; PMID 35253643, 32694982, 25171406

Receptor: PCDHB3
Protein name: Protocadherin beta-3